venglustat
Chlorocebus aethiops, Comparative Toxicogenomics Database, MeSH C000608118

Effects on cell and tissue processes:
- venglustat analog results in increased negative regulation of viral translation, in Vero Cells (PMID 33639165)
- venglustat analog results in increased suppression of viral release by host, in Vero Cells (PMID 33639165)
- venglustat analog results in decreased viral release from host cell by cytolysis, in Vero Cells (PMID 33639165)
